Pathway: thiamine diphosphate biosynthesis
Organism: Bacillus licheniformis

Class: Cofactor biosynthesis

Member: Glycine oxidase, gene thiO, UniProt S5FMM4, EC 1.4.3.19
  glycine + O2 + H2O = glyoxylate + H2O2 + NH4(+) [RHEA:11532] PMID:26920475
  glyphosate + O2 + H2O = aminomethylphosphonate + glyoxylate + H2O2 + H(+) [RHEA:52740] PMID:26920475
  N-ethylglycine + O2 + H2O = ethylamine + glyoxylate + H2O2 [RHEA:12472]
  sarcosine + O2 + H2O = methylamine + glyoxylate + H2O2 [RHEA:15165]
  D-alanine + O2 + H2O = pyruvate + H2O2 + NH4(+) [RHEA:22688]
  Cofactors: FAD
  Evidence for the pathway: by similarity
